Organism: Homo sapiens
Category: Drug Action

## Compounds and other labels in the diagram
Ceforanide

Pathway: Ceforanide Drug Metabolism Action Pathway (PW145024)